Solasonine
KEGG compound C10824

Properties:
* Formula: C45H73NO16
* Exact mass: 883.4929
* Mol weight: 884.06

Pathways:
* Biosynthesis of alkaloids derived from terpenoid and polyketide (map01066)

Classification:
* Lipids > ST  Sterol lipids > ST01 Sterols > ST0115 Solanidines and alkaloid derivatives
* Phytochemical compounds > Alkaloids > Alkaloids derived by amination reactions > Steroid alkaloids
* Glycosides > O-glycosides > Glycoalkaloid

Cross-references:
* CAS: 19121-58-5
* PubChem: 13007
* KNApSAcK: C00002265
* NIKKAJI: J13.552F
